A drug

[Properties]
Formula: C15H19N3O2S
Exact mass: 305.1198
Mol weight: 305.40

[Efficacy]
Anthelmintic

Name of this drug: Dribendazole (USAN/INN)
KEGG drug D03907

[Comment]
Benzimidazole derivative

[Cross-references]
CAS: 63667-16-3
PubChem: 47205898
LigandBox: D03907
